# Various other tissues
Organism: Homo sapiens
Source: UniProt tissue, tissue

Members (6):
- CD1A, CD1B, CD1C, CD1D, CD1E, PCDH7